Automatic matches of the figure's words to Homo sapiens gene names (unchecked): TRG, CAT, AN

Caption: Constructed metabolic pathway that integrated relative metabolite contents and gene expression for three different sizes (small, medium and large) of beech mushrooms. The pathway was modified from the KEGG database (http://www.genome.jp/kegg/). The colored squares (blue-to-red) represent fold changes normalized by the average of each metabolite and gene expression level. EC numbers for the enzymes are listed in .
Paper: Integrated Metabolomics and Transcriptomics Unravel the Metabolic Pathway Variations for Different Sized Beech Mushrooms. Su Young Son, et al. Int J Mol Sci. 2019 Dec;20(23):6007. PMC6928633, Figure 3
Pathway figure: Constructed metabolic pathway that integrated relative metabolite contents and gene expression for three different sizes (small, medium and large) of beech mushrooms
